# C2b-C2c:*-C6a:N2b+R-N2b+R
KEGG reaction class RC01048 (atom-type changes at the reaction centre, the different atoms and the matched atoms)

Substrate-product pairs
  Aliphatic aldoxime / 2-Oxoacid oxime

Reactions
  Aldoxime + CO2 <=> 2-Oxoacid oxime (R04009)
